Organism: Rattus norvegicus
Source: PhosphoSitePlus regulatory sites

Modified sites with a known effect (1):
- T50 phosphorylation: WKLTRDEtNYGIPQR | function: protein degradation; molecular association, regulation; intracellular localization | process: autophagy, induced; apoptosis, inhibited; translation, induced | protein binding: beclin 1 (induced) | note: reduced infarct volume | PMID 30580718

Protein: Rack1 (receptor for activated C kinase 1)
Protein type: Adaptor/scaffold; G protein; G protein, heterotrimeric; G protein, heterotrimeric beta; Motility/polarity/chemotaxis; Nuclear receptor co-regulator
UniProt: P63245
